Streptomycin Drug Metabolism Action Pathway (SMP0143505, PW145173)

Organism: Homo sapiens
Category: Metabolite Pathway / Drug Action

Compounds and other labels in the diagram
Streptomycin